Pathway figure: Review of granulocyte colony-stimulating factor receptor signaling and regulation with implications for cancer
Paper: A review of granulocyte colony-stimulating factor receptor signaling and regulation with implications for cancer. Sungjin David Park, et al. Front Oncol. 2022;12:932608. PMC9402976, F2
Possible Homo sapiens genes, matched automatically to the figure's text: PDK1, LYN, CBL, JAK2, GRB2, STAT3
Possible Mus musculus genes, matched automatically to the figure's text: Pdk1, Lyn, Cbl, ras, Jak2, Grb2, Fos, Stat3

Caption: General Overview of GCSFR Signal Pathways. Adapted from “Hippo Pathway in Mammals”, by BioRender.com (2022). Retrieved from https://app.biorender.com/biorender-templates.
